# deoR regulon

Organism: Bacillus subtilis 168
Source: SubtiWiki

transcriptional repressor

Repressed targets (3):
Operon dra-nupC-pdp
  - dra (BSU_39420), deoxyribose-phosphate aldolase
  - nupC (BSU_39410), pyrimidine nucleoside transport protein
  - pdp (BSU_39400), pyrimidine nucleoside phosphorylase

Regulator gene: transcriptional regulator of pyrmidine deoxyribonucleosides degradation (DeoR-dR5P)
Function: regulation of deoxyribonucleotide utilization
Locus: BSU_39430
